# Acesulfame potassium (NF)
KEGG drug D08836

[Properties]
  Formula: C4H4NO4S. K
  Exact mass: 200.9498
  Mol weight: 201.24

[Efficacy]
  Pharmaceutic aid (sweetener)

[Targets]
  TAS1R2
  TAS1R3

[Pathways of the targets]
  Taste transduction (hsa04742)
  Carbohydrate digestion and absorption (hsa04973)

[Classification]
  Target-based classification of drugs > G Protein-coupled receptors > Metabotropic glutamate receptor family > Chemoreception > TAS1R2
  Target-based classification of drugs > G Protein-coupled receptors > Metabotropic glutamate receptor family > Chemoreception > TAS1R3

[Comment]
  food additives
  sweetener

[Cross-references]
  CAS: 55589-62-3
  PubChem: 96025519
  ChEBI: 184415
  LigandBox: D08836
  NIKKAJI: J269.091H J303.707J
